Organism: Saccharomyces cerevisiae S288C
Location: Vacuole membrane; Multi-pass membrane protein
General function: Energy production and conversion
Specific function: Proton-conducting pore forming subunit of the membrane integral V0 complex of vacuolar ATPase. V-ATPase is responsible for acidifying a variety of intracellular compartments in eukaryotic cells. It is an electrogenic proton pump that generates a proton motive force of 180 mv, inside positive and acidic, in the vacuolar membrane vesicles

Gene Ontology
Component: macromolecular complex; protein complex; proton-transporting two-sector ATPase complex, proton-transporting domain; proton-transporting V-type ATPase, V0 domain
Function: transporter activity; transmembrane transporter activity; substrate-specific transmembrane transporter activity; ion transmembrane transporter activity; cation transmembrane transporter activity; inorganic cation transmembrane transporter activity; monovalent inorganic cation transmembrane transporter activity; hydrogen ion transmembrane transporter activity
Process: purine nucleotide metabolic process; metabolic process; purine nucleotide biosynthetic process; purine nucleoside triphosphate biosynthetic process; purine ribonucleoside triphosphate biosynthetic process; ATP biosynthetic process; ATP synthesis coupled proton transport; nitrogen compound metabolic process; cellular nitrogen compound metabolic process; nucleobase, nucleoside, nucleotide and nucleic acid metabolic process; nucleobase, nucleoside and nucleotide metabolic process; nucleoside phosphate metabolic process; nucleotide metabolic process

References
PMID 2540044, PMID 9169868, PMID 17322287, PMID 1825730, PMID 14562106, PMID 16847258

Protein: V-type proton ATPase subunit c 2 (CUP5, YEL027W, UniProt P25515); also called V-ATPase subunit c, Guanine nucleotide exchange factor 2, V-ATPase 16 kDa proteolipid subunit 1, Vacuolar proton pump c subunit